amitraz
Apis mellifera, Comparative Toxicogenomics Database, MeSH C014983

Effects on cell and tissue processes:
- amitraz results in decreased eclosion, in Body Regions (PMID 31813703)
- amitraz results in decreased gland morphogenesis, in Exocrine Glands, Acinar Cells (PMID 31813703)
- amitraz affects host-mediated regulation of intestinal microbiota composition, in Intestines (PMID 30954834)
- amitraz results in increased negative regulation of multicellular organism growth, in Body Regions (PMID 31813703)
- amitraz results in decreased pupation, in Body Regions (PMID 31813703)
